Telosome complex

Organism: Homo sapiens

Subunits:
Adrenocortical dysplasia protein homolog (ACD, UniProt Q96AP0). Component of the shelterin complex (telosome) that is involved in the regulation of telomere length and protection. Shelterin associates with arrays of double-stranded TTAGGG repeats added by telomerase and protects chromosome ends; without its protective activity, telomeres are no longer hidden from the DNA damage surveillance and chromosome ends are inappropriately processed by DNA repair pathways. Promotes binding of POT1 to single-stranded telomeric DNA. Modulates the inhibitory effects of POT1 on telomere elongation. The ACD-POT1 heterodimer enhances telomere elongation by increasing telomerase processivity. Plays a role in shelterin complex assembly. May play a role in organogenesis.
Protection of telomeres protein 1 (POT1, UniProt Q9NUX5). Component of the telomerase ribonucleoprotein (RNP) complex that is essential for the replication of chromosome termini. Is a component of the double-stranded telomeric DNA-binding TRF1 complex which is involved in the regulation of telomere length by cis-inhibition of telomerase. Also acts as a single-stranded telomeric DNA-binding protein and thus may act as a downstream effector of the TRF1 complex and may transduce information about telomere maintenance and/or length to the telomere terminus. Component of the shelterin complex (telosome) that is involved in the regulation of telomere length and protection. Shelterin associates with arrays of double-stranded TTAGGG repeats added by telomerase and protects chromosome ends; without its protective activity, telomeres are no longer hidden from the DNA damage surveillance and chromosome ends are inappropriately processed by DNA repair pathways. Binds to two or more telomeric single-stranded 5'-TTAGGG-3' repeats (G-strand) and with high specificity to a minimal telomeric single-stranded 5'-TAGGGTTAG-3' sequence. Binds telomeric single-stranded sequences internally or at proximity of a 3'-end. Its activity is TERT dependent but it does not increase TERT activity by itself. In contrast, the ACD-POT1 heterodimer enhances telomere elongation by increasing telomerase processivity.
Telomeric repeat-binding factor 1 (TERF1, UniProt P54274). Binds the telomeric double-stranded 5'-TTAGGG-3' repeat and negatively regulates telomere length. Involved in the regulation of the mitotic spindle. Component of the shelterin complex (telosome) that is involved in the regulation of telomere length and protection. Shelterin associates with arrays of double-stranded 5'-TTAGGG-3' repeats added by telomerase and protects chromosome ends; without its protective activity, telomeres are no longer hidden from the DNA damage surveillance and chromosome ends are inappropriately processed by DNA repair pathways.
Telomeric repeat-binding factor 2 (TERF2, UniProt Q15554). Binds the telomeric double-stranded 5'-TTAGGG-3' repeat and plays a central role in telomere maintenance and protection against end-to-end fusion of chromosomes. In addition to its telomeric DNA-binding role, required to recruit a number of factors and enzymes required for telomere protection, including the shelterin complex, TERF2IP/RAP1 and DCLRE1B/Apollo. Component of the shelterin complex (telosome) that is involved in the regulation of telomere length and protection. Shelterin associates with arrays of double-stranded 5'-TTAGGG-3' repeats added by telomerase and protects chromosome ends; without its protective activity, telomeres are no longer hidden from the DNA damage surveillance and chromosome ends are inappropriately processed by DNA repair pathways. Together with DCLRE1B/Apollo, plays a key role in telomeric loop (T loop) formation by generating 3' single-stranded overhang at the leading end telomeres: T loops have been proposed to protect chromosome ends from degradation and repair. Required both to recruit DCLRE1B/Apollo to telomeres and activate the exonuclease activity of DCLRE1B/Apollo. Preferentially binds to positive supercoiled DNA. Together with DCLRE1B/Apollo, required to control the amount of DNA topoisomerase (TOP1, TOP2A and TOP2B) needed for telomere replication during fork passage and prevent aberrant telomere topology. Recruits TERF2IP/RAP1 to telomeres, thereby participating in to repressing homology-directed repair (HDR), which can affect telomere length.
Telomeric repeat-binding factor 2-interacting protein 1 (TERF2IP, UniProt Q9NYB0). Acts both as a regulator of telomere function and as a transcription regulator. Involved in the regulation of telomere length and protection as a component of the shelterin complex (telosome). In contrast to other components of the shelterin complex, it is dispensible for telomere capping and does not participate in the protection of telomeres against non-homologous end-joining (NHEJ)-mediated repair. Instead, it is required to negatively regulate telomere recombination and is essential for repressing homology-directed repair (HDR), which can affect telomere length. Does not bind DNA directly: recruited to telomeric double-stranded 5'-TTAGGG-3' repeats via its interaction with TERF2. Independently of its function in telomeres, also acts as a transcription regulator: recruited to extratelomeric 5'-TTAGGG-3' sites via its association with TERF2 or other factors, and regulates gene expression. When cytoplasmic, associates with the I-kappa-B-kinase (IKK) complex and acts as a regulator of the NF-kappa-B signaling by promoting IKK-mediated phosphorylation of RELA/p65, leading to activate expression of NF-kappa-B target genes.
TERF1-interacting nuclear factor 2 (TINF2, UniProt Q9BSI4). Component of the shelterin complex (telosome) that is involved in the regulation of telomere length and protection. Shelterin associates with arrays of double-stranded TTAGGG repeats added by telomerase and protects chromosome ends; without its protective activity, telomeres are no longer hidden from the DNA damage surveillance and chromosome ends are inappropriately processed by DNA repair pathways. Plays a role in shelterin complex assembly. Isoform 1 may have additional role in tethering telomeres to the nuclear matrix.